EC 1.14.15.6: cholesterol monooxygenase (side-chain-cleaving)

Other names: cholesterol 20-22-desmolase; cholesterol C20-22 desmolase; cholesterol desmolase; cholesterol side-chain cleavage enzyme; cholesterol side-chain-cleaving enzyme; CYP11A1; cytochrome p450scc; cytochrome P-450scc; steroid 20-22 desmolase; steroid 20-22-lyase
Class: Oxidoreductases (EC 1.-.-.-) > Acting on paired donors, with incorporation or reduction of molecular oxygen. The oxygen incorporated need not be derived from O2 (EC 1.14.-.-) > With reduced iron-sulfur protein as one donor, and incorporation of one atom of oxygen (EC 1.14.15.-)
Reaction catalysed:
- 6 reduced [adrenodoxin] + cholesterol + 3 O2 + 6 H(+) = 4-methylpentanal + pregnenolone + 6 oxidized [adrenodoxin] + 4 H2O
Rhea reactions: 6 reduced [adrenodoxin] + cholesterol + 3 O2 + 6 H(+) = 4-methylpentanal + pregnenolone + 6 oxidized [adrenodoxin] + 4 H2O (RHEA:35739)
Comments:
- The reaction proceeds in three stages, with two hydroxylations at C-22 and C-20 preceding scission of the side-chain between carbons 20 and 22.
- The initial source of the electrons is NADPH, which transfers the electrons to the adrenodoxin via EC 1.18.1.6.
Cofactors recorded on its proteins: heme (13)
Pathways recorded on its proteins:
- Lipid metabolism; C21-steroid hormone metabolism (13)
- Steroid metabolism; cholesterol metabolism (11)

Swiss-Prot proteins (13 in 13 organisms):
- Bos taurus (Bovine): CYP11A1 (P00189)
- Capra hircus (Goat): CYP11A1 (P79153)
- Equus caballus (Horse): CYP11A1 (O46515)
- Homo sapiens (Human): CYP11A1 (P05108)
- Hypanus americanus (Southern stingray) (Dasyatis americana): CYP11A1 (Q92045)
- Macaca fascicularis (Crab-eating macaque) (Cynomolgus monkey): CYP11A1 (Q2XV99)
- Mesocricetus auratus (Golden hamster): CYP11A1 (Q9EPT4)
- Mus musculus (Mouse): Cyp11a1 (Q9QZ82)
- Oncorhynchus mykiss (Rainbow trout) (Salmo gairdneri): cyp11a1 (Q07217)
- Oryctolagus cuniculus (Rabbit): CYP11A1 (Q28827)
- Ovis aries (Sheep): CYP11A1 (P79202)
- Rattus norvegicus (Rat): Cyp11a1 (P14137)
- Sus scrofa (Pig): CYP11A1 (P10612)
